Carbinoxamine H1-Antihistamine Action
Source: PathBank, through Pathway Commons. Organism: Homo sapiens.
Pathway Commons derived these pairs by rule from the database's reactions. Any PMIDs belong to those reactions, and may not test the pair.

Relations between its molecules:
histamine affects HRH1 [PMID 2419744, 11238657, 12147327, 16354729, 18360087, 23333628].
1-phosphatidyl-1D-myo-inositol 4,5-bisphosphate is consumed under control of PLCB1 [PMID 11672421, 11752597, 15219998, 15343367, 17376402].
1-phosphatidyl-1D-myo-inositol 4,5-bisphosphate is used to produce 1D-myo-inositol 1,4,5-trisphosphate [PMID 7486687, 10579907, 11399424, 11672421, 11752597, 13678960 and 5 more]; 1,2-diacyl-sn-glycerol.
PLCB1 controls production of 1D-myo-inositol 1,4,5-trisphosphate [PMID 1319997, 1328213, 1708307, 2558572, 3144974, 7683662 and 35 more]; 1,2-diacyl-sn-glycerol [PMID 1333955, 1374290, 1376928, 1599430, 1644792, 1705565 and 20 more].
ITPR1 controls transport of the chemical calcium(2+) [PMID 1693919, 11413485, 12471263, 15545263, 16920709, 17429043 and 5 more].
Found in complexes with one another: GNAQ, GNB1, GNG2, HRH1 [PMID 7972043, 9238069, 10518015, 15004227, 15782186, 16099817 and 3 more].
GNAQ interacts with PLCB1 [PMID 11753430, 12193606, 16754659].
NFKB1 interacts with PRKCB.

Genes (8): GNAQ, GNB1, GNG2, HRH1, ITPR1, NFKB1, PLCB1, PRKCB
Small molecules (5): 1,2-diacyl-sn-glycerol; 1-phosphatidyl-1D-myo-inositol 4,5-bisphosphate; 1D-myo-inositol 1,4,5-trisphosphate; calcium(2+); histamine